Proposed Model for a SAL1-PAP Retrograde Signaling Pathway.PAP levels are negatively regulated by the chloroplastic SAL1 phosphatase ( to )
Evidence for a SAL1-PAP Chloroplast Retrograde Pathway That Functions in Drought and High Light Signaling in Arabidopsis. Gonzalo M. Estavillo, et al. Plant Cell. 2011 Nov;23(11):3992-4012. PMC3246320, F9

Proposed Model for a SAL1-PAP Retrograde Signaling Pathway.PAP levels are negatively regulated by the chloroplastic SAL1 phosphatase ( to ). Upon environmental stresses, such as HL and drought, PAP levels increase (). PAP can move between cellular compartments as evidenced by the complementation studies (). Elevated PAP levels likely inhibit XRNs in the cytosol and nucleus. Nuclear XRN inhibition causes similar changes in expression to sal1 mutants, such as ELIP2 and APX2, and a degree of drought tolerance ( to , ).[See online article for color version of this figure.]

Possible Homo sapiens genes, matched automatically to the figure's text: XRN2, REG3A, ASAP2, MRPS30, PAPOLA, PDAP1, TUSC2, ASAP1, APP, AAAS, AAA1, SALL1
